Model of Met catabolism into VOSCs controlled by nitrogen catabolite repression
Regulatory Networks Governing Methionine Catabolism into Volatile Organic Sulfur-Containing Compounds in Clonostachys rosea. Yang-Hua Xu, et al. Appl Environ Microbiol. 2018 Nov 15;84(22):e01840-18. PMC6210120, F9

Model of Met catabolism into VOSCs controlled by nitrogen catabolite repression. Exogenous Met functions as an inhibitor of glutamine synthase, inducing nitrogen catabolite repression. Met induces translocation of the transcriptional activator GLN3 from the nucleus to the cytoplasm, resulting in STR3 downregulation via the Msx-responsive regulatory pathway. Exogenous Met may cause stress. Met activates MSN2, mediating a general response to stress, and upregulates the expression of the Ehrlich pathway genes ARO8-2 and PDC, which is controlled by the rapamycin-sensitive TOR signaling pathway.

Text mining of the figure suggests these Homo sapiens genes: PDC, SLTM
